Nfix mouse PMID:29057908
Organism: Mus musculus
Type: Gene Ontology causal activity model
Gene products: Nfix

Activities:
1. activity of Nfix [PMID 29057908]
   part of: skeletal muscle tissue regeneration [PMID 29057908]